RDH10, retinol dehydrogenase 10 (all-trans) (Macaca mulatta)

Lipid-related gene in the LIPID MAPS Proteome Database (LMP014762). Gene ID 695791. UniProt F7DBL6.

Alternate names: retinol dehydrogenase 10 (all-trans);
Map Location: chromosome:8
Similarity: Belongs to the short-chain dehydrogenases/reductases (SDR) family.
KEGG pathways: Metabolic pathways; Retinol metabolism
GO function: retinol dehydrogenase activity (IEA)
GO process: bud elongation involved in lung branching (IEA); ear development (IEA); embryonic camera-type eye development (IEA); embryonic forelimb morphogenesis (IEA); embryonic viscerocranium morphogenesis (IEA); gonad development (IEA); in utero embryonic development (IEA); metanephros development (IEA); neural crest cell development (IEA); nose development (IEA); primary lung bud formation (IEA); retinal metabolic process (IEA); retinoic acid biosynthetic process (IEA); visual perception (IEA)
GO component: cytoplasm (IEA); integral component of membrane (IEA)
Domains: Glucose/ribitol dehydrogenase; NAD(P)-binding domain; Short-chain dehydrogenase/reductase SDR; Short-chain dehydrogenase/reductase, conserved site